Ortholog: Fc receptor-like protein
KEGG ortholog K06727
Symbol: FCRL, IRTA, CD307

[Functional classification]
  KEGG Orthology (KO) > Brite Hierarchies > Protein families: signaling and cellular processes > CD molecules
  CD molecules > Proteins

[Genes in model organisms]
  Homo sapiens (human): FCRL1, FCRL3, FCRL2, FCRL5, FCRL4
  Mus musculus (house mouse): Fcrl1, Fcrl5, Fcrl2
  Rattus norvegicus (rat): Fcrl2, Fcrl1, Fcrl5

[References]
  Davis RS et al. Identification of a family of Fc receptor homologs with preferential B cell expression. Proc Natl Acad Sci U S A 98:9772-7 (2001) doi:10.1073/pnas.171308498
